GYS2 (glycogen synthase 2 (liver))
Signalling relations curated in SPIKE. Organism: Homo sapiens.

Upstream: CK2 regulates (effect not stated) GYS2 by phosphorylation [Cohen 2001, PMID 11584304]